Reaction: n-alkanal:NADP+ 2-oxidoreductase
KEGG reaction R07350

Equation:
n-Alkanal + NADP+ <=> Alk-2-enal + NADPH + H+

Compounds:
- NADPH (C00005, C21H30N7O17P3)
- NADP+ (C00006, C21H29N7O17P3)
- H+ (C00080, H)
- n-Alkanal (C15596)
- Alk-2-enal (C15597)

Substrate-product pairs:
- NADPH / NADP+ (RC00001)

Enzymes:
- 2-alkenal reductase (NADP+) (EC 1.3.1.102)
- 2-alkenal reductase [NAD(P)+] (EC 1.3.1.74)

Cross-references:
- RHEA: 13740
